EC 1.4.3.3: D-amino-acid oxidase (BRENDA) (part 4 of 19)
Reaction: a D-amino acid + H2O + O2 = a 2-oxo carboxylate + NH3 + H2O2

Substrates and products (continued):
- D-alanine + H2O + O2 -> pyruvate + NH3 + H2O2; Cyprinus carpio, Rhodotorula toruloides, Oncorhynchus mykiss, Trigonopsis variabilis, Komagataella pastoris, [Candida] boidinii, Mus musculus, Sus scrofa, Homo sapiens, Danio rerio, Rattus norvegicus, Schizosaccharomyces pombe, Rasamsonia emersonii [Sarower 2003a, Piubelli 2002, Sarower 2003b, Dib 2007, Caldinelli 2006, Tan 2007, Arroyo 2007, Boselli 2007, Wang 2008b, Pollegioni 2007a, Pollegioni 2007b, Chen 2007, Fang 2008, Kuan 2008, Rosini 2008, Hsieh 2009, Rosini 2009, Sacchi 2012, Kopf 2011, Frattini 2011, Hondo 2013, Gisby 2012, Subramanian 2018, Shimekake 2019]
- D-alanine + H2O + O2 -> pyruvate + NH3 + H2O2 (0.26% activity compared to D-methionine); Glutamicibacter protophormiae [Geueke 2007]
- D-alanine + H2O + O2 -> pyruvate + NH3 + H2O2 (100% activity); Rhodotorula toruloides, Trigonopsis variabilis [Wang 2008a]
- D-alanine + H2O + O2 -> pyruvate + NH3 + H2O2 (5.8% activity in tadpoles compared to D-proline); Xenopus laevis [Soma 2013]
- D-alanine + H2O + O2 -> pyruvate + NH3 + H2O2 (best substrate); Cyprinus carpio [Pollegioni 2007a]
- D-alanine + H2O + O2 -> pyruvate + NH3 + H2O2 (highly active); Trigonopsis variabilis [Khoronenkova 2008a]
- D-alanine + H2O + O2 -> pyruvate + NH3 + H2O2 (recombinant maltose-binding protein-fusion DAAO); Zea mays [Gholizadeh 2009]
- D-alanine + H2O + O2 -> pyruvate + NH3 + H2O2 (the D-amino acid is a modulator of the N-methyl-D-aspartate receptor mediated neurotransmission); Mus musculus [Miyoshi 2009]
- D-alanine + H2O + O2 => pyruvate + NH3 + H2O2; Rhodotorula toruloides [Pollegioni 2011]
- D-alanine + oxidized methylene blue + H2O <=> pyruvate + reduced methylene blue + H2O2; Sus scrofa [Dixon 1965b, Bergmeyer 1974]
- D-allo-isoleucine + H2O + O2 -> (3R)-3-hydroxy-2-oxobutanoate + NH3 + H2O2; Rasamsonia emersonii [Shimekake 2019]
- D-allo-isoleucine + H2O + O2 -> ? (1.0% activity compared to D-methionine); Glutamicibacter protophormiae [Geueke 2007]
- D-allo-threonine + H2O + O2 -> ? + NH3 + H2O2; Rasamsonia emersonii [Shimekake 2019]
- D-amino acid + H2O + O2 -> 2-oxo acid + NH3 + H2O2 (via formation of an imino acid); Trigonopsis variabilis [Abad 2010]
- D-Arg + H2O + O2 -> 5-guanidino-2-oxopentanoate + NH3 + H2O2 (1.1% activity compared to D-Val); Rubrobacter xylanophilus [Takahashi 2014]
- D-Arg + H2O + O2 -> 5-guanidino-2-oxopentanoate + NH3 + H2O2 (2% of the activity with D-Met); Rhodotorula toruloides [Tishkov 2005]
- D-Arg + H2O + O2 -> 5-guanidino-2-oxopentanoate + NH3 + H2O2 (25% of the activity with D-Ala); Candida parapsilosis [Tishkov 2005]
- D-Arg + H2O + O2 -> 5-guanidino-2-oxopentanoate + NH3 + H2O2 (4% of the activity with D-Pro); Sus scrofa [Tishkov 2005]
- D-Arg + H2O + O2 -> 5-guanidino-2-oxopentanoate + NH3 + H2O2 (43% of the activity with D-Val); Trigonopsis variabilis [Tishkov 2005]
- D-Arg + H2O + O2 -> 5-guanidino-2-oxopentanoate + NH3 + H2O2 (7% of the activity with D-Ala); Fusarium oxysporum [Tishkov 2005]
- D-Arg + H2O + O2 -> 5-guanidino-2-oxopentanoate + NH3 + H2O2 (76% activity compared to D-Met); uncultured bacterium [Ou 2015]
- D-Arg + H2O + O2 -> 5-guanidino-2-oxopentanoic acid + NH3 + H2O2; Sus scrofa [Setoyama 2006]
- D-arginine + H2O + O2 -> 5-guanidino-2-oxopentanoate + NH3 + H2O2; Rhodotorula toruloides, Rasamsonia emersonii [Boselli 2007, Shimekake 2019]
- D-arginine + H2O + O2 -> 5-guanidino-2-oxopentanoic acid + NH3 + H2O2; Rhodotorula toruloides [Rosini 2008]
- D-arginine + H2O + O2 -> 5-guanidino-2-oxopentanoic acid + NH3 + H2O2 (19% activity compared to D-alanine); Rhodotorula toruloides [Wang 2008a]
- D-arginine + H2O + O2 -> 5-guanidino-2-oxopentanoic acid + NH3 + H2O2 (42% activity compared to D-alanine); Trigonopsis variabilis [Wang 2008a]
- D-arginine + H2O + O2 -> 5-guanidino-2-oxopentanoic acid + NH3 + H2O2 (80% activity compared to D-methionine); Glutamicibacter protophormiae [Geueke 2007]
- D-arginine + H2O + O2 <=> 5-guanidino-2-oxopentanoate + NH3 + H2O2; Trigonopsis variabilis [Kubicek-Pranz 1985]
- D-Asn + H2O + O2 -> 2-oxosuccinamate + NH3 + H2O2; Rhodotorula toruloides, Trigonopsis variabilis [Sacchi 2002, Komarova 2012]
- D-Asn + H2O + O2 -> 2-oxosuccinamate + NH3 + H2O2 (0.18% of the activity with D-Ala); [Candida] boidinii [Tishkov 2005]
- D-Asn + H2O + O2 -> 2-oxosuccinamate + NH3 + H2O2 (2% of the activity with D-Ala); Candida parapsilosis [Tishkov 2005]
- D-Asn + H2O + O2 -> 2-oxosuccinamate + NH3 + H2O2 (3% of the activity with D-Ala); Fusarium oxysporum [Tishkov 2005]
- D-Asn + H2O + O2 -> 2-oxosuccinamate + NH3 + H2O2 (40% of the activity with D-Met); Rhodotorula toruloides [Tishkov 2005]
- D-Asn + H2O + O2 -> 2-oxosuccinamate + NH3 + H2O2 (65% of the activity with D-Val); Trigonopsis variabilis [Tishkov 2005]
- D-Asp + H2O + O2 -> oxaloacetate + NH3 + H2O2; Rhodotorula toruloides, Homo sapiens [Sacchi 2002, Boselli 2004, Molla 2006]
- D-Asp + H2O + O2 -> oxaloacetate + NH3 + H2O2 (38.6% activity compared to D-Ser); Sus scrofa [Pernot 2008]
- D-Asp + H2O + O2 -> oxaloacetate + NH3 + H2O2 (5.5% activity compared to D-Ser); Rhodotorula toruloides [Pernot 2008]
- D-Asp + H2O + O2 -> oxaloacetate + NH3 + H2O2 (7% of the activity with D-Met); Acrostalagmus luteoalbus [Tishkov 2005]
- D-asparagine + H2O + O2 -> 2-oxosuccinamic acid + NH3 + H2O2; Rhodotorula toruloides [Rosini 2008]
- D-asparagine + H2O + O2 -> 2-oxosuccinamic acid + NH3 + H2O2 (38% activity compared to D-alanine); Rhodotorula toruloides [Wang 2008a]
- D-asparagine + H2O + O2 -> 2-oxosuccinamic acid + NH3 + H2O2 (67% activity compared to D-alanine); Trigonopsis variabilis [Wang 2008a]
- D-aspartate + H2O + O2 -> ?; Homo sapiens [Duplantier 2009]
- D-aspartate + H2O + O2 -> ? + NH3 + H2O2 (recombinant maltose-binding protein-fusion DAAO); Zea mays [Gholizadeh 2009]
- D-aspartate + H2O + O2 -> oxaloacetate + NH3 + H2O2; Rhodotorula toruloides, Homo sapiens [Boselli 2007, Rosini 2008, Sacchi 2012, Murtas 2017]
- D-aspartate + H2O + O2 -> oxaloacetate + NH3 + H2O2 (1.0% activity in tadpoles compared to D-proline); Xenopus laevis [Soma 2013]
- D-aspartate + H2O + O2 -> oxaloacetate + NH3 + H2O2 (2% activity compared to D-alanine); Trigonopsis variabilis [Wang 2008a]
- D-aspartate + H2O + O2 -> oxaloacetate + NH3 + H2O2 (3% activity compared to D-alanine); Rhodotorula toruloides [Wang 2008a]
- D-citrulline + H2O + O2 <=> 2-oxo-5-ureidopentanoate + NH3 + H2O2; Trigonopsis variabilis [Kubicek-Pranz 1985]
- D-cycloserine + H2O + O2 -> ? + NH3 + H2O2; Homo sapiens [Murtas 2017]
- D-Cys + H2O + O2 -> 2-oxo-3-sulfanylpropionate + NH3 + H2O2 (1% of the activity with D-Met); Rhodotorula toruloides [Tishkov 2005]
- D-cysteine + H2O + O2 -> 2-oxo-3-sulfanylpropionate + NH3 + H2O2; Homo sapiens [Murtas 2017]
- D-cysteine + H2O + O2 -> 2-oxo-3-thiopropionic acid + NH3 + H2O2; Rhodotorula toruloides [Rosini 2008]
- D-cysteine + H2O + O2 -> 2-oxo-3-thiopropionic acid + NH3 + H2O2 (18% activity compared to D-alanine); Rhodotorula toruloides [Wang 2008a]
- D-cysteine + H2O + O2 -> 2-oxo-3-thiopropionic acid + NH3 + H2O2 (9% activity compared to D-alanine); Trigonopsis variabilis [Wang 2008a]
- D-DOPA + H2O + O2 -> 3,4-dihydroxyphenylpyruvate + NH3 + H2O2; Homo sapiens [Murtas 2017]
- D-DOPA + H2O + O2 -> 3,4-dihydroxyphenylpyruvic acid + NH3 + H2O2; Homo sapiens [Sacchi 2012]
- D-DOPA + H2O + O2 -> 3,4-dihydroxyphenylpyruvic acid + NH3 + H2O2 (the maximal velocity for oxidation of D-DOPA is much greater than for D-serine); Homo sapiens [Kawazoe 2007a]
- D-Gln + H2O + O2 -> 2-oxoglutaramate + NH3 + H2O2 (1% of the activity with D-Pro); Sus scrofa [Tishkov 2005]
- D-Gln + H2O + O2 -> 2-oxoglutaramate + NH3 + H2O2 (1.0% activity compared to D-Val); Rubrobacter xylanophilus [Takahashi 2014]
- D-Gln + H2O + O2 -> 2-oxoglutaramate + NH3 + H2O2 (15% of the activity with D-Ala); Fusarium oxysporum [Tishkov 2005]
- D-Gln + H2O + O2 -> 2-oxoglutaramate + NH3 + H2O2 (5% of the activity with D-Ala); Candida parapsilosis [Tishkov 2005]
- D-Gln + H2O + O2 -> 2-oxoglutaramate + NH3 + H2O2 (51% of the activity with D-Met); Acrostalagmus luteoalbus [Tishkov 2005]
- D-Gln + H2O + O2 -> 2-oxoglutaramate + NH3 + H2O2 (53% of the activity with D-Met); Rhodotorula toruloides [Tishkov 2005]
- D-Gln + H2O + O2 -> 2-oxoglutaramate + NH3 + H2O2 (81% of the activity with D-Val); Trigonopsis variabilis [Tishkov 2005]
- D-Glu + H2O + O2 -> alpha-ketoglutarate + NH3 + H2O2; Rhodotorula toruloides [Sacchi 2002]
- D-Glu + H2O + O2 -> alpha-ketoglutarate + NH3 + H2O2 (10% of the activity with D-Met); Acrostalagmus luteoalbus [Tishkov 2005]
- D-Glu + H2O + O2 -> alpha-ketoglutarate + NH3 + H2O2 (4% of the activity with D-Met); Rhodotorula toruloides [Tishkov 2005]
- D-Glu + H2O + O2 -> alpha-ketoglutarate + NH3 + H2O2 (4% of the activity with D-Pro); Sus scrofa [Tishkov 2005]
- D-Glu + H2O + O2 -> alpha-ketoglutarate + NH3 + H2O2 (5.1% activity compared to D-Val); Rubrobacter xylanophilus [Takahashi 2014]
- D-Glu + H2O + O2 -> alpha-ketoglutarate + NH3 + H2O2 (54% of the activity with D-Ala); Candida parapsilosis [Tishkov 2005]
- D-Glu + H2O + O2 -> alpha-ketoglutarate + NH3 + H2O2 (9% of the activity with D-Val); Trigonopsis variabilis [Tishkov 2005]
- D-glufosinate + H2O + O2 => ?; Rhodotorula toruloides [Pollegioni 2011]
- D-glutamate + H2O + O2 -> 2-oxoglutarate + NH3 + H2O2; Rhodotorula toruloides, Homo sapiens, Rasamsonia emersonii [Rosini 2017, Murtas 2017, Shimekake 2019]
- D-glutamate + H2O + O2 -> alpha-ketoglutarate + NH3 + H2O2; Rhodotorula toruloides [Rosini 2008]
- D-glutamate + H2O + O2 -> alpha-ketoglutarate + NH3 + H2O2 (3% activity compared to D-alanine); Rhodotorula toruloides [Wang 2008a]
- D-glutamate + H2O + O2 -> alpha-ketoglutarate + NH3 + H2O2 (9% activity compared to D-alanine); Trigonopsis variabilis [Wang 2008a]
- D-glutamine + H2O + O2 -> 2-oxoglutaramate + NH3 + H2O2; Rhodotorula toruloides, Rasamsonia emersonii [Sacchi 2002, Rosini 2008, Shimekake 2019]
- D-glutamine + H2O + O2 -> 2-oxoglutaramate + NH3 + H2O2 (58% activity compared to D-alanine); Rhodotorula toruloides [Wang 2008a]
- D-glutamine + H2O + O2 -> 2-oxoglutaramate + NH3 + H2O2 (78% activity compared to D-alanine); Trigonopsis variabilis [Wang 2008a]
- D-His + H2O + O2 -> 3-(1H-imidazol-4-yl)-2-oxopropanoic acid + NH3 + H2O2; Todarodes pacificus [Sarower 2004]
- D-His + H2O + O2 -> 3-(1H-imidazol-4-yl)-2-oxopropanoic acid + NH3 + H2O2 (12% activity compared to D-Met); uncultured bacterium [Ou 2015]
- D-His + H2O + O2 -> 3-(1H-imidazol-4-yl)-2-oxopropanoic acid + NH3 + H2O2 (14% of the activity with D-Ala); Fusarium oxysporum [Tishkov 2005]
- D-His + H2O + O2 -> 3-(1H-imidazol-4-yl)-2-oxopropanoic acid + NH3 + H2O2 (3% of the activity with D-Pro); Sus scrofa [Tishkov 2005]
- D-His + H2O + O2 -> 3-(1H-imidazol-4-yl)-2-oxopropanoic acid + NH3 + H2O2 (3.6% activity compared to D-Val); Rubrobacter xylanophilus [Takahashi 2014]
- D-His + H2O + O2 -> 3-(1H-imidazol-4-yl)-2-oxopropanoic acid + NH3 + H2O2 (4% of the activity with D-Ala); Candida parapsilosis [Tishkov 2005]
- D-His + H2O + O2 -> 3-(1H-imidazol-4-yl)-2-oxopropanoic acid + NH3 + H2O2 (58% of the activity with D-Met); Rhodotorula toruloides [Tishkov 2005]
- D-His + H2O + O2 -> 3-(1H-imidazol-4-yl)-2-oxopropanoic acid + NH3 + H2O2 (88% of the activity with D-Val); Trigonopsis variabilis [Tishkov 2005]
- D-histidine + H2O + O2 -> 3-(1H-imidazol-4-yl)-2-oxopropanoate + NH3 + H2O2; Rhodotorula toruloides [Rosini 2008]
- D-histidine + H2O + O2 -> 3-(1H-imidazol-4-yl)-2-oxopropanoate + NH3 + H2O2 (5.9% activity compared to D-methionine); Glutamicibacter protophormiae [Geueke 2007]
- D-histidine + H2O + O2 -> 3-(1H-imidazol-4-yl)-2-oxopropanoate + NH3 + H2O2 (60% activity compared to D-alanine); Rhodotorula toruloides [Wang 2008a]
- D-histidine + H2O + O2 -> 3-(1H-imidazol-4-yl)-2-oxopropanoate + NH3 + H2O2 (69% activity compared to D-alanine); Trigonopsis variabilis [Wang 2008a]
- D-histidine + H2O + O2 -> 3-(1H-imidazol-4-yl)-2-oxopropanoic acid + NH3 + H2O2; Rasamsonia emersonii [Shimekake 2019]
- D-homo-phenylalanine + H2O + O2 -> ?; Rhodotorula toruloides [Caligiuri 2008]
- D-Ile + H2O + O2 -> 3-methyl-2-oxopentanoate + NH3 + H2O2; Cyprinus carpio [Sarower 2005]
- D-Ile + H2O + O2 -> 3-methyl-2-oxopentanoate + NH3 + H2O2 (15% of the activity with D-Met); Acrostalagmus luteoalbus [Tishkov 2005]
- D-Ile + H2O + O2 -> 3-methyl-2-oxopentanoate + NH3 + H2O2 (19% of the activity with D-Ala); Fusarium oxysporum [Tishkov 2005]
- D-Ile + H2O + O2 -> 3-methyl-2-oxopentanoate + NH3 + H2O2 (26.7% activity compared to D-Val); Rubrobacter xylanophilus [Takahashi 2014]
- D-Ile + H2O + O2 -> 3-methyl-2-oxopentanoate + NH3 + H2O2 (35% of the activity with D-Pro); Sus scrofa [Tishkov 2005]
- D-Ile + H2O + O2 -> 3-methyl-2-oxopentanoate + NH3 + H2O2 (56% of the activity with D-Met); Rhodotorula toruloides [Tishkov 2005]
- D-Ile + H2O + O2 -> 3-methyl-2-oxopentanoate + NH3 + H2O2 (76% of the activity with D-Val); Trigonopsis variabilis [Tishkov 2005]
- D-isoleucine + H2O + O2 -> 3-methyl-2-oxopentanoate + NH3 + H2O2; Rhodotorula toruloides, Rasamsonia emersonii [Rosini 2008, Shimekake 2019]
- D-isoleucine + H2O + O2 -> 3-methyl-2-oxopentanoate + NH3 + H2O2 (60% activity compared to D-alanine); Rhodotorula toruloides [Wang 2008a]
- D-isoleucine + H2O + O2 -> 3-methyl-2-oxopentanoate + NH3 + H2O2 (69% activity compared to D-alanine); Trigonopsis variabilis [Wang 2008a]
- D-kynurenine + H2O + O2 -> kynurenate + NH3 + H2O2; Homo sapiens [Murtas 2017]
- D-Leu + H2O + O2 -> 4-methyl-2-oxopentanoate + NH3 + H2O2; Cyprinus carpio [Sarower 2005]
- D-Leu + H2O + O2 -> 4-methyl-2-oxopentanoate + NH3 + H2O2 (21% of the activity with D-Pro); Sus scrofa [Tishkov 2005]
- D-Leu + H2O + O2 -> 4-methyl-2-oxopentanoate + NH3 + H2O2 (26% activity compared to D-Met); uncultured bacterium [Ou 2015]
- D-Leu + H2O + O2 -> 4-methyl-2-oxopentanoate + NH3 + H2O2 (27.2% activity compared to D-Val); Rubrobacter xylanophilus [Takahashi 2014]
- D-Leu + H2O + O2 -> 4-methyl-2-oxopentanoate + NH3 + H2O2 (29% of the activity with D-Ala); Fusarium oxysporum [Tishkov 2005]
- D-Leu + H2O + O2 -> 4-methyl-2-oxopentanoate + NH3 + H2O2 (32% of the activity with D-Val); Trigonopsis variabilis [Tishkov 2005]
- D-Leu + H2O + O2 -> 4-methyl-2-oxopentanoate + NH3 + H2O2 (42% of the activity with D-Met); Acrostalagmus luteoalbus [Tishkov 2005]
- D-Leu + H2O + O2 -> 4-methyl-2-oxopentanoate + NH3 + H2O2 (57% of the activity with D-Met); Rhodotorula toruloides [Tishkov 2005]
- D-Leu + H2O + O2 -> 4-methyl-2-oxopentanoate + NH3 + H2O2 (7% of the activity with D-Ala); [Candida] boidinii [Tishkov 2005]
- D-Leu + H2O + O2 -> 4-methyl-2-oxopentanoate + NH3 + H2O2 (92% of the activity with D-Ala); Candida parapsilosis [Tishkov 2005]
- D-Leu + H2O + O2 -> 4-methyl-2-oxopentanoic acid + NH3 + H2O2; Trigonopsis variabilis [Komarova 2012]
- D-leucine + H2O + O2 -> 4-methyl-2-oxopentanoate + NH3 + H2O2; Rasamsonia emersonii [Shimekake 2019]
- D-leucine + H2O + O2 -> 4-methyl-2-oxopentanoic acid + NH3 + H2O2; Rhodotorula toruloides [Rosini 2008]
- D-leucine + H2O + O2 -> 4-methyl-2-oxopentanoic acid + NH3 + H2O2 (12% activity compared to D-methionine); Glutamicibacter protophormiae [Geueke 2007]
- D-leucine + H2O + O2 -> 4-methyl-2-oxopentanoic acid + NH3 + H2O2 (2.3% activity in tadpoles compared to D-proline); Xenopus laevis [Soma 2013]
- D-leucine + H2O + O2 -> 4-methyl-2-oxopentanoic acid + NH3 + H2O2 (37% activity compared to D-alanine); Trigonopsis variabilis [Wang 2008a]
- D-leucine + H2O + O2 -> 4-methyl-2-oxopentanoic acid + NH3 + H2O2 (86% activity compared to D-alanine); Rhodotorula toruloides [Wang 2008a]
- D-leucine + H2O + O2 -> 4-methyl-2-oxopentanoic acid + NH3 + H2O2 (best substrate); Chlorella vulgaris [Pollegioni 2007a]
- D-Lys + H2O + O2 -> 6-amino-2-oxohexanoic acid + NH3 + H2O2; Sus scrofa, Trigonopsis variabilis [Setoyama 2006, Komarova 2012]
- D-Lys + H2O + O2 -> 6-amino-2-oxohexanoic acid + NH3 + H2O2 (2.4% activity compared to D-Val); Rubrobacter xylanophilus [Takahashi 2014]
- D-Lys + H2O + O2 -> 6-amino-2-oxohexanoic acid + NH3 + H2O2 (90% activity compared to D-Met); uncultured bacterium [Ou 2015]
- D-Lys + H2O + O2 -> ? (17% of the activity with D-Val); Trigonopsis variabilis [Tishkov 2005]
- D-Lys + H2O + O2 -> ? (2% of the activity with D-Pro); Sus scrofa [Tishkov 2005]
- D-Lys + H2O + O2 -> ? (25% of the activity with D-Ala); Candida parapsilosis [Tishkov 2005]
- D-Lys + H2O + O2 -> ? (5% of the activity with D-Met); Rhodotorula toruloides [Tishkov 2005]
- D-Lys + H2O + O2 -> ? + NH3 + H2O2; Cyprinus carpio [Sarower 2005]
- D-lysine + H2O + O2 -> 6-amino-2-oxohexanoate + NH3 + H2O2; Rhodotorula toruloides [Rosini 2017]
- D-lysine + H2O + O2 -> 6-amino-2-oxohexanoic acid + NH3 + H2O2; Rhodotorula toruloides [Rosini 2008]
- D-lysine + H2O + O2 -> 6-amino-2-oxohexanoic acid + NH3 + H2O2 (7% activity compared to D-alanine); Trigonopsis variabilis [Wang 2008a]
- D-lysine + H2O + O2 -> 6-amino-2-oxohexanoic acid + NH3 + H2O2 (8% activity compared to D-alanine); Rhodotorula toruloides [Wang 2008a]
- D-lysine + H2O + O2 -> 6-amino-2-oxohexanoic acid + NH3 + H2O2 (99% activity compared to D-methionine); Glutamicibacter protophormiae [Geueke 2007]
- D-lysine + H2O + O2 -> 6-amino-2-oxohexanoic acid + NH3 + H2O2 (poor substrate); Trigonopsis variabilis [Khoronenkova 2008a]
- D-Met + H2O + O2 -> 4-methylthio-2-oxobutanoate + NH3 + H2O2; Rhodotorula toruloides, Sus scrofa, Trigonopsis variabilis [Sacchi 2002, Bakke 2006, Setoyama 2006, Trampitsch 2005, Jiang 2017]
- D-Met + H2O + O2 -> 4-methylthio-2-oxobutanoate + NH3 + H2O2 (100% activity); uncultured bacterium [Ou 2015]
- D-Met + H2O + O2 -> 4-methylthio-2-oxobutanoate + NH3 + H2O2 (14% of the activity with D-Ala); [Candida] boidinii [Tishkov 2005]
- D-Met + H2O + O2 -> 4-methylthio-2-oxobutanoate + NH3 + H2O2 (2.0% activity compared to D-Val); Rubrobacter xylanophilus [Takahashi 2014]
- D-Met + H2O + O2 -> 4-methylthio-2-oxobutanoate + NH3 + H2O2 (28% of the activity with D-Ala); Fusarium oxysporum [Tishkov 2005]
- D-Met + H2O + O2 -> 4-methylthio-2-oxobutanoate + NH3 + H2O2 (75% of the activity with D-Pro); Sus scrofa [Tishkov 2005]
- D-Met + H2O + O2 -> 4-methylthio-2-oxobutanoate + NH3 + H2O2 (78% of the ativity with D-Val); Trigonopsis variabilis [Tishkov 2005]
- D-Met + H2O + O2 -> 4-methylthio-2-oxobutanoate + NH3 + H2O2 (best substrate); Rhodotorula toruloides, Acrostalagmus luteoalbus [Tishkov 2005]
- D-Met + H2O + O2 -> 4-methylthio-2-oxobutanoic acid + NH3 + H2O2 (best substrate); Trigonopsis variabilis [Komarova 2012]
- D-methionine + 2,6-dichloroindophenol -> 4-methylsulfanyl-2-oxobutanoate + reduced 2,6-dichloroindophenol; Trigonopsis variabilis, Trigonopsis variabilis ATCC 10679 [Mueller 2010]
- D-methionine + 2,6-dichlorophenolindophenol + H2O -> ?; Trigonopsis variabilis [Nahalka 2008]
- D-methionine + 2,6-dichlorophenolindophenol -> ?; Trigonopsis variabilis [Trampitsch 2005]
- D-methionine + H2O + 2,6-dichloroindophenol -> ?; Trigonopsis variabilis [Dib 2008]
- D-methionine + H2O + O2 -> 4-methylsulfanyl-2-oxobutanoate + NH3 + H2O2; Rasamsonia emersonii [Shimekake 2019]
- D-methionine + H2O + O2 -> 4-methylsulfanyl-2-oxobutanoate + NH3 + H2O2 (with 6-dichloroindophenol as electron acceptor); Trigonopsis variabilis, Trigonopsis variabilis ATCC 10679 [Mueller 2010]
- D-methionine + H2O + O2 -> 4-methylthio-2-oxobutanoate + NH3 + H2O2 (highly active); Trigonopsis variabilis [Khoronenkova 2008a]
- D-methionine + H2O + O2 -> 4-methylthio-2-oxobutanoic acid + NH3 + H2O2; Trigonopsis variabilis, Sus scrofa, Rhodotorula toruloides [Dib 2007, Nidetzky 2007, Pollegioni 2007a, Fang 2008, Rosini 2008]
- D-methionine + H2O + O2 -> 4-methylthio-2-oxobutanoic acid + NH3 + H2O2 (100% activity); Glutamicibacter protophormiae [Geueke 2007]
- D-methionine + H2O + O2 -> 4-methylthio-2-oxobutanoic acid + NH3 + H2O2 (113% activity compared to D-alanine); Rhodotorula toruloides [Wang 2008a]
- D-methionine + H2O + O2 -> 4-methylthio-2-oxobutanoic acid + NH3 + H2O2 (7.6% activity in tadpoles compared to D-proline); Xenopus laevis [Soma 2013]
- D-methionine + H2O + O2 -> 4-methylthio-2-oxobutanoic acid + NH3 + H2O2 (77% activity compared to D-alanine); Trigonopsis variabilis [Wang 2008a]
- D-methionine + H2O + O2 -> 4-methylthio-2-oxobutanoic acid + NH3 + H2O2 (best substrate); Trigonopsis variabilis, [Candida] boidinii [Pollegioni 2007a]
- D-methionine + H2O + O2 -> 4-methylthio-2-oxobutanoic acid + NH3 + H2O2 (by far best substrate); Trigonopsis variabilis [Pollegioni 2007b]
- D-methionine + H2O + O2 => 2-oxo-4-methylthiobutyric acid + NH3 + H2O2; Glutamicibacter protophormiae [Pollegioni 2011]
- D-naphthylalanine + H2O + O2 -> naphthylpyruvate + NH3 + H2O2; Rhodotorula toruloides [Pollegioni 2007a]
- D-Orn + H2O + O2 -> 5-amino-2-oxopentanoate + NH3 + H2O2 (34% activity compared to D-Met); uncultured bacterium [Ou 2015]
- D-ornithine + H2O + O2 -> 5-amino-2-oxopentanoate + NH3 + H2O2 (15% activity compared to D-methionine); Glutamicibacter protophormiae [Geueke 2007]
- D-Phe + H2O + O2 -> phenylpyruvate + NH3 + H2O2; Cyprinus carpio, Rhodotorula toruloides, Todarodes pacificus, Sus scrofa, Trigonopsis variabilis [Sarower 2005, Boselli 2002, Sarower 2004, Bakke 2006, Setoyama 2006, Komarova 2012]
- D-Phe + H2O + O2 -> phenylpyruvate + NH3 + H2O2 (1.5% of the activity with D-Ala); [Candida] boidinii [Tishkov 2005]
- D-Phe + H2O + O2 -> phenylpyruvate + NH3 + H2O2 (19% of the activity with D-Ala); Candida parapsilosis [Tishkov 2005]
- D-Phe + H2O + O2 -> phenylpyruvate + NH3 + H2O2 (2.1% activity compared to D-Val); Rubrobacter xylanophilus [Takahashi 2014]
- D-Phe + H2O + O2 -> phenylpyruvate + NH3 + H2O2 (36% of the activity with D-Val); Trigonopsis variabilis [Tishkov 2005]
- D-Phe + H2O + O2 -> phenylpyruvate + NH3 + H2O2 (41% of the activity with D-Ala); Fusarium oxysporum [Tishkov 2005]
- D-Phe + H2O + O2 -> phenylpyruvate + NH3 + H2O2 (50% of the activity with D-Met); Acrostalagmus luteoalbus [Tishkov 2005]
- D-Phe + H2O + O2 -> phenylpyruvate + NH3 + H2O2 (51% activity compared to D-Met); uncultured bacterium [Ou 2015]
- D-Phe + H2O + O2 -> phenylpyruvate + NH3 + H2O2 (79% of the activity with D-Met); Rhodotorula toruloides [Tishkov 2005]
- D-Phe + H2O + O2 -> phenylpyruvate + NH3 + H2O2 (84% of the activity with D-Pro); Sus scrofa [Tishkov 2005]
- D-phenylalanine + H2O + O2 -> ?; Rhodotorula toruloides [Caligiuri 2008]
- D-phenylalanine + H2O + O2 -> phenylpyruvate + NH3 + H2O2; Homo sapiens, Trigonopsis variabilis, Rhodotorula toruloides, Rattus norvegicus, Rasamsonia emersonii [Kawazoe 2007a, Pollegioni 2007a, Rosini 2008, Sacchi 2012, Frattini 2011, Murtas 2017, Shimekake 2019]
- D-phenylalanine + H2O + O2 -> phenylpyruvate + NH3 + H2O2 (44% activity compared to D-alanine); Trigonopsis variabilis [Wang 2008a]
- D-phenylalanine + H2O + O2 -> phenylpyruvate + NH3 + H2O2 (54% activity compared to D-methionine); Glutamicibacter protophormiae [Geueke 2007]
- D-phenylalanine + H2O + O2 -> phenylpyruvate + NH3 + H2O2 (80% activity compared to D-methionine); Glutamicibacter protophormiae [Geueke 2007]
- D-phenylalanine + H2O + O2 -> phenylpyruvate + NH3 + H2O2 (94% activity compared to D-alanine); Rhodotorula toruloides [Wang 2008a]
- D-phenylalanine + H2O + O2 -> phenylpyruvate + NH3 + H2O2 (conversion of D-phenylalanine to 99.0% phenylpyruvate within 100 min); Komagataella pastoris [Tan 2007]
- D-phenylalanine + H2O + O2 -> phenylpyruvate + NH3 + H2O2 (second best substrate); Xenopus laevis [Soma 2013]
- D-phenylalanine + H2O + O2 -> phenylpyruvic acid + NH3 + H2O2; Cyprinus carpio, Oncorhynchus mykiss, Sus scrofa [Sarower 2003b, Yasukawa 2018]
- D-phenylalanine + H2O + O2 -> phenylpyruvic acid + NH3 + H2O2 (activity of the DAAO after incubation in water-insoluble ionic liquids is higher than in water-soluble ones); Trigonopsis variabilis, Trigonopsis variabilis CBS 4095 [Lutz-Wahl 2006]
- D-phenylalanine + H2O + O2 <=> phenylpyruvate + NH3 + H2O2; Trigonopsis variabilis [Kubicek-Pranz 1985]

References:
[Sacchi 2002] Sacchi, S.; Lorenzi, S.; Molla, G.; Pilone, M.S.; Rossetti, C.; Pollegioni, L. Engineering the substrate specificity of D-amino-acid oxidase (2002), J. Biol. Chem., 277, 27510-27516.
[Dixon 1965b] Dixon, M.; Kleppe, K. D-Amino acid oxidase II. specificity, competitive inhibition and reaction sequence (1965), Biochim. Biophys. Acta, 96, 368-382.
[Kubicek-Pranz 1985] Kubicek-Pranz, E.M.; Röhr, M. D-amino acid oxidase from the yeast Trigonopsis variabilis (1985), J. Appl. Biochem., 7, 104-113.
[Bergmeyer 1974] Bergmeyer, H.U. D-Aminosäure-Oxydase (1974), Methods Enzym. Anal. , 3rd Ed. (Bergmeyer, H. U. , ed. ), 1, 460-461.
[Sarower 2003a] Sarower, M.G.; Okada, S.; Abe, H. Molecular characterization of D-amino acid oxidase from common carp Cyprinus carpio and its induction with exogenous free D-alanine (2003), Arch. Biochem. Biophys., 420, 121-129.
[Tishkov 2005] Tishkov, V.I.; Khoronenkova, S.V. D-Amino acid oxidase: structure, catalytic mechanism, and practical application (2005), Biochemistry, 70, 40-54.
[Boselli 2004] Boselli, A.; Piubelli, L.; Molla, G.; Sacchi, S.; Pilone, M.S.; Ghisla, S.; Pollegioni, L. On the mechanism of Rhodotorula gracilis D-amino acid oxidase: role of the active site serine 335 (2004), Biochim. Biophys. Acta, 1702, 19-32.
[Sarower 2005] Sarower, M.G.; Okada, S.; Abe, H. Catalytic and structural characteristics of carp hepatopancreas D-amino acid oxidase expressed in Escherichia coli (2005), Comp. Biochem. Physiol. B, 140, 417-425.
[Boselli 2002] Boselli, A.; Sacchi, S.; Job, V.; Pilone, M.S.; Pollegioni, L. Role of tyrosine 238 in the active site of Rhodotorula gracilis D-amino acid oxidase. A site-directed mutagenesis study (2002), Eur. J. Biochem., 269, 4762-4771.
[Piubelli 2002] Piubelli, L.; Caldinelli, L.; Molla, G.; Pilone, M.S.; Pollegioni, L. Conversion of the dimeric D-amino acid oxidase from Rhodotorula gracilis to a monomeric form. A rational mutagenesis approach (2002), FEBS Lett., 526, 43-48.
[Sarower 2003b] Sarower, M.G.; Matsui, T.; Abe, H. Distribution and characteristics of D-amino acid and D-aspartate oxidases in fish tissues (2003), J. Exp. Zool. A, 295, 151-159.
[Sarower 2004] Sarower, M.G.; Matsui, T.; Abe, H. Distribution and substrate specificity of D-amino acid and D-aspartate oxidases in marine invertebrates (2004), Science Asia, 30, 335-340.
[Dib 2007] Dib, I.; Stanzer, D.; Nidetzky, B. Trigonopsis variabilis D-amino aacid oxidase: control of protein quality and opportunities for biocatalysis through production in Escherichia coli (2007), Appl. Environ. Microbiol., 73, 331-333.
[Bakke 2006] Bakke, M.; Setoyama, C.; Miura, R.; Kajiyama, N. Thermostabilization of porcine kidney D-amino acid oxidase by a single amino acid substitution (2006), Biotechnol. Bioeng., 93, 1023-1027.
[Caldinelli 2006] Caldinelli, L.; Molla, G.; Pilone, M.S.; Pollegioni, L. Tryptophan 243 affects interprotein contacts, cofactor binding and stability in D-amino acid oxidase from Rhodotorula gracilis (2006), FEBS J., 273, 504-512.
[Molla 2006] Molla, G.; Sacchi, S.; Bernasconi, M.; Pilone, M.S.; Fukui, K.; Polegioni, L. Characterization of human D-amino acid oxidase (2006), FEBS Lett., 580, 2358-2364.
[Setoyama 2006] Setoyama, C.; Nishina, Y.; Mizutani, H.; Miyahara, I.; Hirotsu, K.; Kamiya, N.; Shiga, K.; Miura, R. Engineering the substrate specificity of porcine kidney D-amino acid oxidase by mutagenesis of the active-site lid (2006), J. Biochem., 139, 873-879.
[Lutz-Wahl 2006] Lutz-Wahl, S.; Trost, E.M.; Wagner, B.; Manns, A.; Fischer, L. Performance of D-amino acid oxidase in presence of ionic liquids (2006), J. Biotechnol., 124, 163-171.
[Trampitsch 2005] Trampitsch, C.; Slavica, A.; Riethorst, W.; Nidetzky, B. Reaction of Trigonopsis variabilis D-amino acid oxidase with 2,6-dichloroindophenol: kinetic characterization and development of an oxygen-independent assay of the enzyme activity (2005), J. Mol. Catal. B, 32, 271-278.
[Khoronenkova 2008a] Khoronenkova, S.V.; Tishkov, V.I. High-throughput screening assay for D-amino acid oxidase (2008), Anal. Biochem., 374, 405-410.
[Pernot 2008] Pernot, P.; Mothet, J.P.; Schuvailo, O.; Soldatkin, A.; Pollegioni, L.; Pilone, M.; Adeline, M.T.; Cespuglio, R.; Marinesco, S. Characterization of a yeast D-amino acid oxidase microbiosensor for D-serine detection in the central nervous system (2008), Anal. Chem., 80, 1589-1597.
[Tan 2007] Tan, Q.; Song, Q.; Zhang, Y.; Wei, D. Characterization and application of D-amino acid oxidase and catalase within permeabilized Pichia pastoris cells in bioconversions (2007), Appl. Biochem. Biotechnol., 136, 279-289.
[Geueke 2007] Geueke, B.; Weckbecker, A.; Hummel, W. Overproduction and characterization of a recombinant D-amino acid oxidase from Arthrobacter protophormiae (2007), Appl. Microbiol. Biotechnol., 74, 1240-1247.
[Kawazoe 2007a] Kawazoe, T.; Tsuge, H.; Imagawa, T.; Aki, K.; Kuramitsu, S.; Fukui, K. Structural basis of D-DOPA oxidation by D-amino acid oxidase: altersodiumtive pathway for dopamine biosynthesis (2007), Biochem. Biophys. Res. Commun., 355, 385-391.
[Nidetzky 2007] Nidetzky, B. Stability and stabilization of D-amino acid oxidase from the yeast Trigonopsis variabilis (2007), Biochem. Soc. Trans., 35, 1588-1592.
[Arroyo 2007] Arroyo, M.; Menendez, M.; Garcia, J.L.; Campillo, N.; Hormigo, D.; De la Mata, I.; Castillon, M.P.; Acebal, C. The role of cofactor binding in tryptophan accessibility and conformational stability of His-tagged D-amino acid oxidase from Trigonopsis variabilis (2007), Biochim. Biophys. Acta, 1774, 556-565.
[Boselli 2007] Boselli, A.; Piubelli, L.; Molla, G.; Pilone, M.S.; Pollegioni, L.; Sacchi, S. Investigating the role of active site residues of Rhodotorula gracilis D-amino acid oxidase on its substrate specificity (2007), Biochimie, 89, 360-368.
[Nahalka 2008] Nahalka, J.; Dib, I.; Nidetzky, B. Encapsulation of Trigonopsis variabilis D-amino acid oxidase and fast comparison of the operational stabilities of free and immobilized preparations of the enzyme (2008), Biotechnol. Bioeng., 99, 251-260.
[Wang 2008a] Wang, S.J.; Yu, C.Y.; Lee, C.K.; Chern, M.K.; Kuan, I.C. Subunit fusion of two yeast D-amino acid oxidases enhances their thermostability and resistance to H2O2 (2008), Biotechnol. Lett., 30, 1415-1422.
[Wang 2008b] Wang, S.J.; Yu, C.Y.; Kuan, I.C. Stabilization of native and double D-amino acid oxidases from Rhodosporidium toruloides and Trigonopsis variabilis by immobilization on streptavidin-coated magnetic beads (2008), Biotechnol. Lett., 30, 1973-1981.
[Pollegioni 2007a] Pollegioni, L.; Piubelli, L.; Sacchi, S.; Pilone, M.S.; Molla, G. Physiological functions of D-amino acid oxidases: from yeast to humans (2007), Cell. Mol. Life Sci., 64, 1373-1394.
[Pollegioni 2007b] Pollegioni, L.; Sacchi, S.; Caldinelli, L.; Boselli, A.; Pilone, M.S.; Piubelli, L.; Molla, G. Engineering the properties of D-amino acid oxidases by a rational and a directed evolution approach (2007), Curr. Protein Pept. Sci., 8, 600-618.
[Chen 2007] Chen, Y.; Chen, W.; Wang, Y.; Huang, M.; Chern, M. Spatiotemporal expression of zebrafish D-amino acid oxidase during early embryogenesis (2007), Fish Physiol. Biochem., 33, 73-80.
[Fang 2008] Fang, J.; Deng, D.; Nakamura, H.; Akuta, T.; Qin, H.; Iyer, A.K.; Greish, K.; Maeda, H. Oxystress inducing antitumor therapeutics via tumor-targeted delivery of PEG-conjugated D-amino acid oxidase (2008), Int. J. Cancer, 122, 1135-1144.
[Kuan 2008] Kuan, I.; Liao, R.; Hsieh, H.; Chen, K.; Yu, C. Properties of Rhodotorula gracilis D-amino acid oxidase immobilized on magnetic beads through His-tag (2008), J. Biosci. Bioeng., 105, 110-115.
[Rosini 2008] Rosini, E.; Molla, G.; Rossetti, C.; Pilone, M.S.; Pollegioni, L.; Sacchi, S. A biosensor for all D-amino acids using evolved D-amino acid oxidase (2008), J. Biotechnol., 135, 377-384.
[Caligiuri 2008] Caligiuri, A.; DArrigo, P.; Rosini, E.; Pedrocchi-Fantoni, G.; Tessaro, D.; Molla, G.; Servi, S.; Pollegioni, L. Activity of yeast D-amino acid oxidase on aromatic unnatural amino acids (2008), J. Mol. Catal. B, 50, 93-98.
[Gholizadeh 2009] Gholizadeh, A.; Kohnehrouz, B.B.; Biochemistry (Moscow) 74, 137-144 (2009) Molecular cloning and expression in Escherichia coli of an active fused Zea mays L. D-amino acid oxidase
[Hsieh 2009] Hsieh, H.C.; Kuan, I.C.; Lee, S.L.; Tien, G.Y.; Wang, Y.J.; Yu, C.Y. Stabilization of D-amino acid oxidase from Rhodosporidium toruloides by immobilization onto magnetic nanoparticles (2009), Biotechnol. Lett., 31, 557-563.
[Dib 2008] Dib, I.; Nidetzky, B. The stabilizing effects of immobilization in D-amino acid oxidase from Trigonopsis variabilis (2008), BMC Biotechnol., 8, 72.
[Rosini 2009] Rosini, E.; Pollegioni, L.; Ghisla, S.; Orru, R.; Molla, G. Optimization of D-amino acid oxidase for low substrate concentrations - towards a cancer enzyme therapy (2009), FEBS J., 276, 4921-4932.
[Miyoshi 2009] Miyoshi, Y.; Hamase, K.; Tojo, Y.; Mita, M.; Konno, R.; Zaitsu, K. Determination of D-serine and D-alanine in the tissues and physiological fluids of mice with various D-amino-acid oxidase activities using two-dimensional high-performance liquid chromatography with fluorescence detection (2009), J. Chromatogr. B, 877, 2506-2512.
[Duplantier 2009] Duplantier, A.J.; Becker, S.L.; Bohanon, M.J.; Borzilleri, K.A.; Chrunyk, B.A.; Downs, J.T.; Hu, L.Y.; El-Kattan, A.; James, L.C.; Liu, S.; Lu, J.; Maklad, N.; Mansour, M.N.; Mente, S.; Piotrowski, M.A.; Sakya, S.M.; Sheehan, S.; Steyn, S.J.; Strick, C.A.; Williams, V.A.; Zhang, L. Discovery, SAR, and pharmacokinetics of a novel 3-hydroxyquinolin-2(1H)-one series of potent D-amino acid oxidase (DAAO) inhibitors (2009), J. Med. Chem., 52, 3576-3585.
[Mueller 2010] Mueller, M.; Kratzer, R.; Schiller, M.; Slavica, A.; Rechberger, G.; Kollroser, M.; Nidetzky, B. The role of Cys108 in Trigonopsis variabilis D-amino acid oxidase examined through chemical oxidation studies and point mutations C108S and C108D (2010), Biochim. Biophys. Acta, 1804, 1483-1491.
[Abad 2010] Abad, S.; Nahalka, J.; Bergler, G.; Arnold, S.A.; Speight, R.; Fotheringham, I.; Nidetzky, B.; Glieder, A. Stepwise engineering of a Pichia pastoris D-amino acid oxidase whole cell catalyst (2010), Microb. Cell Fact., 9, 24.
[Sacchi 2012] Sacchi, S.; Caldinelli, L.; Cappelletti, P.; Pollegioni, L.; Molla, G. Structure-function relationships in human D-amino acid oxidase (2012), Amino Acids, 43, 1833-1850.
[Komarova 2012] Komarova, N.V.; Golubev, I.V.; Khoronenkova, S.V.; Chubar, T.A.; Tishkov, V.I.; Biochemistry 77, 1181-1189 (2012) Engineering of substrate specificity of D-amino acid oxidase from the yeast Trigonopsis variabilis: directed mutagenesis of Phe258 residue
[Soma 2013] Soma, H.; Furuya, R.; Kaneko, R.; Tsukamoto, A.; Sirasu, K.; Tanigawa, M.; Nagata, Y. D-Amino acid oxidase and presence of D-proline in Xenopus laevis (2013), Comp. Biochem. Physiol. B, 166, 165-171.
[Kopf 2011] Kopf, J.; Hormigo, D.; Garcia, J.L.; Acebal, C.; de la Mata, I.; Arroyo, M. Inhibition of recombinant d-amino acid oxidase from Trigonopsis variabilis by salts (2011), Enzyme Res., 2011, 158541.
[Frattini 2011] Frattini, L.F.; Piubelli, L.; Sacchi, S.; Molla, G.; Pollegioni, L. Is rat an appropriate animal model to study the involvement of D-serine catabolism in schizophrenia? Insights from characterization of D-amino acid oxidase (2011), FEBS J., 278, 4362-4373.
[Hondo 2013] Hondo, T.; Warizaya, M.; Niimi, T.; Namatame, I.; Yamaguchi, T.; Nakanishi, K.; Hamajima, T.; Harada, K.; Sakashita, H.; Matsumoto, Y.; Orita, M.; Takeuchi, M. 4-Hydroxypyridazin-3(2H)-one derivatives as novel D-amino acid oxidase inhibitors (2013), J. Med. Chem., 56, 3582-3592.
[Gisby 2012] Gisby, M.F.; Mudd, E.A.; Day, A.; Plant Physiol. 160, 2219-2226 (2012) Growth of transplastomic cells expressing D-amino acid oxidase in chloroplasts is tolerant to D-alanine and inhibited by D-valine
[Pollegioni 2011] Pollegioni, L.; Molla, G. New biotech applications from evolved D-amino acid oxidases (2011), Trends Biotechnol., 29, 276-283.
[Ou 2015] Ou, Q.; Liu, Y.; Deng, J.; Chen, G.; Yang, Y.; Shen, P.; Wu, B.; Jiang, C. A novel D-amino acid oxidase from a contaminated agricultural soil metagenome and its characterization (2015), Antonie van Leeuwenhoek, 107, 1615-1623 .
[Takahashi 2014] Takahashi, S.; Furukawara, M.; Omae, K.; Tadokoro, N.; Saito, Y.; Abe, K.; Kera, Y. A highly stable d-amino acid oxidase of the thermophilic bacterium Rubrobacter xylanophilus (2014), Appl. Environ. Microbiol., 80, 7219-7229 .
[Jiang 2017] Jiang, J.F.; Qiao, J.; Mu, X.Y.; Moon, M.H.; Qi, L. Fabrication of enzyme reactor utilizing magnetic porous polymer membrane for screening D-amino acid oxidase inhibitors (2017), Talanta, 165, 251-257 .
[Yasukawa 2018] Yasukawa, K.; Motojima, F.; Ono, A.; Asano, Y. Expansion of the substrate specificity of porcine kidney D-amino acid oxidase for S-stereoselective oxidation of 4-Cl-benzhydrylamine (2018), ChemCatChem, 10, 3500-3505 .
[Rosini 2017] Rosini, E.; Caldinelli, L.; Piubelli, L. Assays of D-amino acid oxidase activity (2017), Front. Mol. Biosci., 4, 102 .
[Murtas 2017] Murtas, G.; Sacchi, S.; Valentino, M.; Pollegioni, L. Biochemical properties of human D-amino acid oxidase (2017), Front. Mol. Biosci., 4, 88 .
[Subramanian 2018] Subramanian, K.; Gora, A.; Spruijt, R.; Mitusinska, K.; Suarez-Diez, M.; Martins Dos Santos, V.; Schaap, P.J. Modulating D-amino acid oxidase (DAAO) substrate specificity through facilitated solvent access (2018), PLoS ONE, 13, e0198990 .
[Shimekake 2019] Shimekake, Y.; Furuichi, T.; Abe, K.; Kera, Y.; Takahashi, S. A novel thermostable D-amino acid oxidase of the thermophilic fungus Rasamsonia emersonii strain YA (2019), Sci. Rep., 9, 11948 .